regulation of intestinal goblet cell development by Notch signaling enabled by il10 Drer
GO-CAM causal activity model. Organism: Danio rerio.

Steps, upstream to downstream:
1. activity of il10 [PMID 35840681]
   occurs in: intestine [PMID 35840681]
   is causally upstream of or within step 2 (regulation of Notch signaling pathway) [PMID 35840681]

2. regulation of Notch signaling pathway
   occurs in: intestine [PMID 35840681]
   is causally upstream of or within step 3 (regulation of intestinal epithelial cell development) [PMID 35840681]

3. regulation of intestinal epithelial cell development
   occurs in: goblet cell [PMID 35840681]; mid intestine [PMID 35840681]

Gene products: il10